Pathway: L-leucine biosynthesis
Organism: Brucella suis (strain ATCC 23445 / NCTC 10510)

Class: Amino-acid biosynthesis

Sub-pathway: L-leucine from 3-methyl-2-oxobutanoate
Step 2 of 4: 3-isopropylmalate dehydratase large subunit, gene leuC (BSUIS_A1746), UniProt B0CIF7, EC 4.2.1.33
  (2R,3S)-3-isopropylmalate = (2S)-2-isopropylmalate [RHEA:32287]
  Cofactors: [4Fe-4S] cluster
  Evidence for the pathway: by sequence model
Step 2 of 4: 3-isopropylmalate dehydratase small subunit, gene leuD (BSUIS_B0875), UniProt A9WVP8, EC 4.2.1.33
  (2R,3S)-3-isopropylmalate = (2S)-2-isopropylmalate [RHEA:32287]
  Evidence for the pathway: by sequence model
